Data on one enzyme class from the literature (BRENDA)
Reaction: fluoren-9-ol + NAD(P)+ = fluoren-9-one + NAD(P)H + H+

Substrates and products:
- fluoren-9-ol + NAD(P)+ <=> 9H-fluoren-9-one + NAD(P)H; Arthrobacter sp., Arthrobacter sp. F101 [Grifoll 1992]
- fluoren-9-ol + NAD(P)+ <=> 9H-fluoren-9-one + NAD(P)H (fluorene metabolism through three different pathways); Arthrobacter sp., Arthrobacter sp. F101 [Casellas 1997]
- fluoren-9-ol + NAD(P)+ <=> 9H-fluoren-9-one + NAD(P)H (further product degradation by a 1,10-dihydro-1,10-dihydrofluoren-9-one dehydrogenase); Brevibacterium sp., Brevibacterium sp. DPO 1361 [Trentz 1994]

Source tissue:
- cell culture (use of fluorene as the sole source of carbon and energy); Arthrobacter sp., Brevibacterium sp. [Casellas 1997, Grifoll 1992, Trentz 1994]

Enzyme: EC 1.1.1.256: fluoren-9-ol dehydrogenase.
Class: Oxidoreductases > Acting on the CH-OH group of donors > With NAD+ or NADP+ as acceptor
Synonyms: 9-fluorenol dehydrogenase, fluorenol dehydrogenase
KEGG pathways: Microbial metabolism in diverse environments; Polycyclic aromatic hydrocarbon degradation
MetaCyc pathways: fluorene degradation I
Protein:
- Arthrobacter sp., Arthrobacter sp. F101, Brevibacterium sp., Brevibacterium sp. DPO 1361 [Casellas 1997, Grifoll 1992, Trentz 1994]

References:
[Casellas 1997] Casellas, M.; Grifoll, M.; Bayona, J.M.; Solanas, A.M. New metabolites in the degradation of fluorene by Arthrobacter sp. strain F101 (1997), Appl. Environ. Microbiol., 63, 819-826.
[Grifoll 1992] Grifoll, M.; Casellas, M.; Bayona, J.M.; Solanas, A.M. Isolation and characterization of a fluorine-degrading bacterium: Identification of ring oxidation and ring fission products (1992), Appl. Environ. Microbiol., 58, 2910-2917.
[Trentz 1994] Trentz, S.P.; Engesser, K.H.; Fischer, P.; Knackmuss, H.J. Degradation of fluorene by Brevibacterium sp. strain DPO 1361: A novel C-C bond cleavage mechanism via 1,10-dihydro-1,10-dihydrofluoren-9-one (1994), J. Bacteriol., 176, 789-795.